The proposed mechanisms of carvacrol cytoprotection against Fe2+-induced apoptosis
Carvacrol protects neuroblastoma SH-SY5Y cells against Fe2+-induced apoptosis by suppressing activation of MAPK/JNK-NF-κB signaling pathway. Zhen-wen Cui, et al. Acta Pharmacol Sin. 2015 Dec;36(12):1426-1436. PMC4816236, Figure 8

Schematic representation of the proposed mechanisms of carvacrol cytoprotection against Fe2+-induced apoptosis. Fe2+ stimulates mitochondrial ROS generation and MAPK/JNK and IKK phosphorylation, which may promote NF-κB activation and nuclear translocation. Increased nuclear binding of NF-κB induces the increased expression of pro-inflammatory factors (IL-1β, IL-6 and TNF-α), which activate downstream apoptotic signaling pathways, ultimately resulting in cell death. Carvacrol reduces Fe2+-induced cell apoptosis by inactivating the MAPK/JNK-NF-κB signaling pathway.

Candidate Homo sapiens genes, from OCR of the figure and alias matching: TNF, CASP10, CASP12, CASP5, CASP6, MAPK10, NFKB1, CASP9, BAX, CASP2, CASP7, MAPK9, MAPK8, IL1B, BCL2, CASP8, CASP4, CHUK, CASP3, CASP14, IL6, IKBKG, IKBKB, CASP1
